7,8-dihydroneopterin triphosphate biosynthesis in Streptococcus mutans serotype c (strain ATCC 700610 / UA159)

Class: Cofactor biosynthesis

Sub-pathway: 7,8-dihydroneopterin triphosphate from GTP
Step 1 of 1: GTP cyclohydrolase 1, gene folE (SMU_968), UniProt Q8DUG2, EC 3.5.4.16
  GTP + H2O = 7,8-dihydroneopterin 3'-triphosphate + formate + H(+) [RHEA:17473]
  Evidence for the pathway: by sequence model
